A KEGG ortholog group

## Pathways
Type I polyketide structures (map01052)

## Functional classification
KEGG Orthology (KO) > Brite Hierarchies > Protein families: metabolism > Polyketide biosynthesis proteins
Polyketide biosynthesis proteins > Polyketide synthase (PKS) > Modular type I PKS > cis-AT PKS > Candicidin PKS

This ortholog is candicidin polyketide synthase FscC.
KEGG ortholog K20787
Symbol: fscC

## References
Chen S et al. Organizational and mutational analysis of a complete FR-008/candicidin gene cluster encoding a structurally related polyene complex. Chem Biol 10:1065-76 (2003) doi:10.1016/j.chembiol.2003.10.007
